Relations of Homo sapiens STK36 in Comparative Toxicogenomics Database, through Pathway Commons
This database curates links between chemicals and genes. Its gene-to-gene pairs are inferred by rule, often only because both genes are linked to the same chemical, so the cited papers may not show a direct effect.

STK36 is affected by (-)-epigallocatechin 3-gallate [PMID 22079256]; 2,3,7,8-tetrachlorodibenzodioxine [PMID 21570461, 22298810, 22574217]; 2-methylcholine [PMID 21179406]; Aflatoxin B2 alpha [PMID 30157460]; CGP 52608 [PMID 28238834]; acrylamide [PMID 32763439]; benzo[e]pyrene [PMID 30157460]; copper(II) sulfate [PMID 19549813]; dicrotophos [PMID 28302478]; doxorubicin [PMID 29803840]; hydrogen peroxide [PMID 21179406]; lead(0) [PMID 19921347]; malathion [PMID 37047231]; methapyrilene [PMID 30157460]; methyl methanesulfonate [PMID 23649840]; methylmercury chloride [PMID 28001369]; potassium chromate [PMID 22079256]; uranium atom [PMID 15672453]; valproic acid [PMID 25979313, 28001369].
STK36 is in a complex with RORA.